ASN1 (SGD:S000006349)
GO-CAM causal activity model. Organism: Saccharomyces cerevisiae S288C.

Annotated activities:
- ASN1 has asparagine synthase (glutamine-hydrolyzing) activity [direct assay: PMID 6105958]
- ASN1 acts occurs in cytoophidium [direct assay: PMID 39836171]
- BNA5 acts occurs in cytoophidium [direct assay: PMID 39836171]
- URA7 acts occurs in cytoophidium [direct assay: PMID 39836171]
- GLT1 acts occurs in cytoophidium [direct assay: PMID 39836171]
- PRS5 acts occurs in cytoophidium [direct assay: PMID 39836171]
- ASN1 acts in L-asparagine biosynthetic process [genetic interaction: PMID 8951815]
Other statements:
- ASN1 (located in cytoplasm) [high throughput direct assay: PMID 14562095]